superpathway of cholesterol biosynthesis

Source: MetaCyc pathway diagram

Identifier: PWY66-5

Processes:
1. H+ + 2 (2E,6E)-farnesyl diphosphate + NAD(P)H => 2 diphosphate + NAD(P)+ + squalene
   catalysed by: squalene synthase; SQS [endoplasmic reticulum]; SQS1 [endoplasmic reticulum]; squalene synthetase; lycopaoctaene synthase
2. squalene + a reduced [NADPH-hemoprotein reductase] + O2 => an oxidized [NADPH-hemoprotein reductase] + H2O + (3S)-2,3-epoxy-2,3-dihydrosqualene
   catalysed by: squalene monooxygenase (needs or is activated by NADPH, FAD) (inhibited by terbinafine); squalene monooxygenase [endoplasmic reticulum] (needs or is activated by FAD [endoplasmic reticulum]) (inhibited by tellurite [endoplasmic reticulum], selenite [endoplasmic reticulum]); squalene epoxidase; squalene monooxygenase
3. (3S)-2,3-epoxy-2,3-dihydrosqualene => lanosterol
   catalysed by: lanosterol synthase [endoplasmic reticulum] (inhibited by Ro 48-8701 [endoplasmic reticulum]); Osc; 2,3-oxidosqualene-lanosterol cyclase [mitochondrial membrane part]
4. NADPH + lanosterol + H+ => NADP+ + 24,25-dihydrolanosterol
   catalysed by: 24-dehydrocholesterol reductase precursor
5. H+ + O2 + 24,25-dihydrolanosterol + NADPH => H2O + NADP+ + 4,4-dimethyl-14α-hydroxymethyl-5α-cholesta-8-en-3β-ol
   catalysed by: CYPL1 [endoplasmic reticulum]
6. H+ + 4,4-dimethyl-14α-hydroxymethyl-5α-cholesta-8-en-3β-ol + O2 + NADPH => NADP+ + 4,4-dimethyl-14α-formyl-5α-cholesta-8-en-3β-ol + 2 H2O
   catalysed by: CYPL1 [endoplasmic reticulum]
7. NADPH + O2 + 4,4-dimethyl-14α-formyl-5α-cholesta-8-en-3β-ol => formate + 4,4-dimethyl-5-α-cholesta-8,14-dien-3-β-ol + H2O + NADP+
   catalysed by: CYPL1 [endoplasmic reticulum]
8. H+ + NADPH + 4,4-dimethyl-5-α-cholesta-8,14-dien-3-β-ol => NADP+ + 4,4-dimethyl-5α-cholesta-8-en-3-β-ol
   catalysed by: LMN2R [nuclear inner membrane]
9. 2 a ferrocytochrome b5 + 2 H+ + O2 + 4,4-dimethyl-5α-cholesta-8-en-3-β-ol => 2 a ferricytochrome b5 + 4α-hydroxymethyl-4β-methyl-5α-cholesta-8-en-3β-ol + H2O
   catalysed by: C-4 methyl sterol oxidase [endoplasmic reticulum membrane]
10. O2 + 2 H+ + 2 a ferrocytochrome b5 + 4α-hydroxymethyl-4β-methyl-5α-cholesta-8-en-3β-ol => 4α-formyl-4β-methyl-5α-cholesta-8-en-3β-ol + 2 a ferricytochrome b5 + 2 H2O
   catalysed by: C-4 methyl sterol oxidase [endoplasmic reticulum membrane]
11. 2 a ferrocytochrome b5 + H+ + O2 + 4α-formyl-4β-methyl-5α-cholesta-8-en-3β-ol => 2 a ferricytochrome b5 + H2O + 4α-carboxy-4β-methyl-5α-cholesta-8-en-3β-ol
   catalysed by: C-4 methyl sterol oxidase [endoplasmic reticulum membrane]
12. 3-dehydro-4-methylzymosterol + NADPH + H+ => 4α-methyl-zymosterol + NADP+
   catalysed by: 3-keto sterol reductase [endoplasmic reticulum lumen]; 3-keto-steroid reductase [endoplasmic reticulum membrane]
13. 2 a ferrocytochrome b5 + 4α-methyl-zymosterol + 2 H+ + O2 => 2 a ferricytochrome b5 + 4α-hydroxymethyl-5α-cholesta-8,24-dien-3β-ol + H2O
   catalysed by: C-4 methyl sterol oxidase; C-4 methyl sterol oxidase [endoplasmic reticulum membrane]
14. 4α-hydroxymethyl-5α-cholesta-8,24-dien-3β-ol + 2 a ferrocytochrome b5 + 2 H+ + O2 => 2 H2O + 2 a ferricytochrome b5 + 4α-formyl-5α-cholesta-8,24-dien-3β-ol
   catalysed by: C-4 methyl sterol oxidase; C-4 methyl sterol oxidase [endoplasmic reticulum membrane]
15. 4α-formyl-5α-cholesta-8,24-dien-3β-ol + O2 + H+ + 2 a ferrocytochrome b5 => 2 a ferricytochrome b5 + H2O + 4α-carboxy-5α-cholesta-8,24-dien-3β-ol
   catalysed by: C-4 methyl sterol oxidase [endoplasmic reticulum membrane]; C-4 methyl sterol oxidase
16. NAD(P)+ + 4α-carboxy-5α-cholesta-8,24-dien-3β-ol => NAD(P)H + zymosterone + CO2
   catalysed by: H105e3; C-3 sterol dehydrogenase [endoplasmic reticulum lumen]
17. H+ + NADPH + zymosterone => NADP+ + zymosterol
   catalysed by: 3-keto-steroid reductase [endoplasmic reticulum membrane]; 3-keto sterol reductase [endoplasmic reticulum lumen]
18. zymosterol => 5α-cholesta-7,24-dien-3β-ol
   catalysed by: 3-β-hydroxysteroid-Δ8-Δ7-isomerase (inhibited by emopamil, 2,6-dimethyl-4-tridecyl-morpholine, 25-azacholesterol, tamoxifen)
19. NADPH + H+ + 5α-cholesta-7,24-dien-3β-ol => lathosterol + NADP+
   catalysed by: 24-dehydrocholesterol reductase precursor (needs or is activated by 1-naphthalenesulfonamide, n-(6-aminohexyl)-5- chloro-) (inhibited by trifluoperazine)
20. H+ + NADPH + 4α-methyl-5α-cholesta-8-en-3-one => 4α-methyl-cholesta-8-enol + NADP+
   catalysed by: 3-keto-steroid reductase [endoplasmic reticulum membrane]
21. 2 a ferrocytochrome b5 + 2 H+ + O2 + 4α-methyl-cholesta-8-enol => 2 a ferricytochrome b5 + 4α-hydroxymethyl-5α-cholesta-8-en-3β-ol + H2O
   catalysed by: C-4 methyl sterol oxidase [endoplasmic reticulum membrane]
22. 2 a ferrocytochrome b5 + 4α-hydroxymethyl-5α-cholesta-8-en-3β-ol + O2 + 2 H+ => 2 a ferricytochrome b5 + 2 H2O + 4α-formyl-5α-cholesta-8-en-3β-ol
   catalysed by: C-4 methyl sterol oxidase [endoplasmic reticulum membrane]
23. O2 + 4α-formyl-5α-cholesta-8-en-3β-ol + 2 a ferrocytochrome b5 + H+ => H2O + 2 a ferricytochrome b5 + 4α-carboxy-5α-cholesta-8-en-3β-ol
   catalysed by: C-4 methyl sterol oxidase [endoplasmic reticulum membrane]
24. NAD(P)+ + 4α-carboxy-5α-cholesta-8-en-3β-ol => 5α-cholesta-8-en-3-one + CO2 + NAD(P)H
   catalysed by: H105e3
25. H+ + NADPH + 5α-cholesta-8-en-3-one => zymostenol + NADP+
   catalysed by: 3-keto-steroid reductase [endoplasmic reticulum membrane]
26. zymostenol => lathosterol
   catalysed by: 3-β-hydroxysteroid-Δ8-Δ7-isomerase
27. lathosterol + O2 + 2 H+ + 2 a ferrocytochrome b5 => 7-dehydrocholesterol + 2 H2O + 2 a ferricytochrome b5
   catalysed by: lathosterol oxidase [endoplasmic reticulum membrane]
28. 7-dehydrocholesterol + NADPH + H+ => cholesterol + NADP+
29. O2 + 5α-cholesta-7,24-dien-3β-ol + 2 a ferrocytochrome b5 + 2 H+ => 2 a ferricytochrome b5 + 7-dehydrodesmosterol + 2 H2O
   catalysed by: lathosterol oxidase [endoplasmic reticulum membrane]; DWF7
30. 7-dehydrodesmosterol + NADPH + H+ => desmosterol + NADP+
   catalysed by: sterol Δ7 reductase [endoplasmic reticulum]
31. desmosterol + NADPH + H+ => cholesterol + NADP+
   catalysed by: DWF1 [endoplasmic reticulum]; desmosterol reductase [endoplasmic reticulum membrane]; 24-dehydrocholesterol reductase precursor
32. NADPH + H+ + O2 + lanosterol => H2O + NADP+ + 14-hydroxylanosterol
   catalysed by: CYPL1 [endoplasmic reticulum] (inhibited by miconazole [endoplasmic reticulum], ketoconazole [endoplasmic reticulum])
33. NADPH + H+ + O2 + 14-hydroxylanosterol => 14-oxolanosterol + NADP+ + 2 H2O
   catalysed by: CYPL1 [endoplasmic reticulum]
34. O2 + NADPH + 14-oxolanosterol => H2O + formate + 4,4-dimethyl-cholesta-8,14,24-trienol + NADP+
   catalysed by: CYPL1 [endoplasmic reticulum]
35. 4,4-dimethyl-cholesta-8,14,24-trienol + NADPH + H+ => 4,4-dimethylzymosterol + NADP+
   catalysed by: C-14 sterol reductase (inhibited by fenpropimorph); LMN2R [nuclear inner membrane] (inhibited by 2,6-dimethyl-4-tridecyl-morpholine [nuclear inner membrane], cis-fenpropimorph [nuclear inner membrane])
36. 4,4-dimethylzymosterol + O2 + 2 a ferrocytochrome b5 + 2 H+ => 4α-hydroxymethyl-4β-methyl-5α-cholesta-8,24-dien-3β-ol + 2 a ferricytochrome b5 + H2O
   catalysed by: C-4 methyl sterol oxidase [endoplasmic reticulum membrane]; C-4 methyl sterol oxidase
37. 4α-hydroxymethyl-4β-methyl-5α-cholesta-8,24-dien-3β-ol + 2 a ferrocytochrome b5 + 2 H+ + O2 => 4α-formyl-4β-methyl-5α-cholesta-8,24-dien-3β-ol + 2 H2O + 2 a ferricytochrome b5
   catalysed by: C-4 methyl sterol oxidase [endoplasmic reticulum membrane]; C-4 methyl sterol oxidase
38. 4α-formyl-4β-methyl-5α-cholesta-8,24-dien-3β-ol + O2 + 2 a ferrocytochrome b5 + H+ => 4α-carboxy-4β-methyl-5α-cholesta-8,24-dien-3β-ol + 2 a ferricytochrome b5 + H2O
   catalysed by: C-4 methyl sterol oxidase; C-4 methyl sterol oxidase [endoplasmic reticulum membrane]
39. 2 acetyl-CoA <=> acetoacetyl-CoA + coenzyme A
   catalysed by: acetoacetyl-CoA thiolase; acetyl-CoA C-acetyltransferase; acetyl-CoA acetyltransferase; PhaA; cytosolic acetyl-CoA acetyltransferase; AtoB (inhibited by acetoacetyl-CoA); BktB; PhbA; mitochondrial acetyl-CoA acetyltransferase (needs or is activated by Na+ [mitochondrial matrix], K+ [mitochondrial matrix]); Thl (inhibited by butanoyl-CoA, iodoacetamide, coenzyme A, ATP, 5,5'-dithio-bis-2-nitrobenzoate); Erg10; MvaE (inhibited by coenzyme A)
40. acetoacetyl-CoA + H2O + acetyl-CoA => coenzyme A + H+ + HMG-CoA
   catalysed by: mitochondrial hydroxymethylglutaryl-CoA synthase; hydroxymethylglutaryl-CoA synthase; MvaS; hydroxymethylglutaryl CoA synthase; hydroxymethyl glutaryl-CoA synthase
41. 2 H+ + HMG-CoA + 2 NADPH <=> (R)-mevalonate + coenzyme A + 2 NADP+
   catalysed by: 3-hydroxy-3-methylglutaryl coenzyme A reductase; HmgA; MvaE (inhibited by fluvastatin); Hmg1 [membrane] (inhibited by ergosterol [membrane]); 3-hydroxy-3-methylglutaryl-coenzyme A reductase (inhibited by cholesterol [endoplasmic reticulum membrane]); Hmg2 [membrane] (inhibited by ergosterol [membrane])
42. ATP + (R)-mevalonate <=> (R)-mevalonate 5-phosphate + H+ + ADP
   catalysed by: Mvk; mevalonate kinase; mevalonate kinase (needs or is activated by (2E,6E)-farnesyl diphosphate) (inhibited by geranyl diphosphate); Erg12
43. (R)-mevalonate 5-phosphate + ATP <=> ADP + (R)-mevalonate diphosphate
   catalysed by: PMKASE [peroxisomal matrix]; phosphomevalonate kinase; Erg8 [cytoplasm]
44. (R)-mevalonate diphosphate + ATP => phosphate + IPP + CO2 + ADP
   catalysed by: mevalonate diphosphate decarboxylase; diphosphomevalonate decarboxylase (inhibited by diphosphoglycolyl proline); Erg19
45. IPP <=> DMAPP
   catalysed by: isopentenyl-diphosphate delta-isomerase 1 [peroxisome] (needs or is activated by Mg2+ [peroxisome]); Idi (needs or is activated by Zn2+, Mg2+) (inhibited by bromohydrin of isopentenyl pyrophosphate, iodoacetamide); isopentenyl pyrophosphate isomerase [chromoplast]; isopentenyl diphosphate isomerase; Fni; Idi1 [cytoplasm]; isopentenyl-diphosphate delta-isomerase 2 [peroxisome]
46. DMAPP + IPP <=> diphosphate + geranyl diphosphate
   catalysed by: farnesyl pyrophosphate synthase; ω,E,E-farnesyl diphosphate synthase / dimethylallyltranstransferase; geranyl diphosphate synthase / myrcene synthase; IdsA (needs or is activated by Mg2+, Mn2+); geranyl diphosphate synthase (GPPS.SSU, GPPS.LSU); farnesyl diphosphate synthase; geranylpyrophosphate synthase [chloroplast]; GPPS (geranyl pyrophosphate synthase, small subunit, geranyl pyrophosphate synthase, large subunit) (inhibited by minodronate, alendronate, pamidronate, zoledronate, risedronate, herbicide 14A); geranyl diphosphate synthase; Erg20; stellata-2,6,19-triene synthase; E-farnesyl diphosphate synthase; geranylgeranyl diphosphate synthase; IspA (needs or is activated by Mg2+) (inhibited by iodoacetamide)
47. geranyl diphosphate + IPP <=> (2E,6E)-farnesyl diphosphate + diphosphate
   catalysed by: farnesyl diphosphate synthase; Erg20; phomopsene synthase; Rv3398c; geranylgeranyl diphosphate synthase; E-farnesyl diphosphate synthase; ω,E,E-farnesyl diphosphate synthase; ω,E,E-farnesyl diphosphate synthase / dimethylallyltranstransferase; IdsA (needs or is activated by Mg2+, Mn2+); stellata-2,6,19-triene synthase; IspA (needs or is activated by Mg2+) (inhibited by iodoacetamide)
48. CO2 + 4α-methyl-5α-cholesta-8-en-3-one + NAD(P)H => NAD(P)+ + 4α-carboxy-4β-methyl-5α-cholesta-8-en-3β-ol
   catalysed by: H105e3
49. CO2 + NAD(P)H + 3-dehydro-4-methylzymosterol => 4α-carboxy-4β-methyl-5α-cholesta-8,24-dien-3β-ol + NAD(P)+
   catalysed by: 3β-hydroxysteroid dehydrogenase/C4-decarboxylase; C-3 sterol dehydrogenase [endoplasmic reticulum lumen]; H105e3
